Relations of Homo sapiens CPB2-AS1 in Comparative Toxicogenomics Database, through Pathway Commons

CPB2-AS1 is affected by Lactic Acid [PMID 30851411]; N-Nitrosopyrrolidine [PMID 32234424]; O-methyleugenol [PMID 32234424]; benzo[a]pyrene [PMID 32234424]; birabresib [PMID 35486664]; propofol [PMID 35238236].